L-methionine biosynthesis via salvage pathway in Ectopseudomonas mendocina (strain ymp) (Pseudomonas mendocina)

Class: Amino-acid biosynthesis

Sub-pathway: L-methionine from S-methyl-5-thio-alpha-D-ribose 1-phosphate
Step 1 of 6: Methylthioribose-1-phosphate isomerase, gene mtnA (Pmen_1847), UniProt A4XTE5, EC 5.3.1.23
  5-(methylsulfanyl)-alpha-D-ribose 1-phosphate = 5-(methylsulfanyl)-D-ribulose 1-phosphate [RHEA:19989]
  Function: Catalyzes the interconversion of methylthioribose-1-phosphate (MTR-1-P) into methylthioribulose-1-phosphate (MTRu-1-P).
  Evidence for the pathway: by sequence model
